MNXR200987: reaction in the MetaNetX namespace

Reaction: a 3'-end 2',3'-cyclophospho-ribonucleotide-RNA + a 5'-end dephospho-uridine-RNA = ribonucleotidyl-uridine-RNA
Not balanced or not checked.

The same reaction in each source database:
- Rhea 67792: ribonucleotidyl-uridine-RNA = a 5'-end dephospho-uridine-RNA + a 3'-end 2',3'-cyclophospho-ribonucleotide-RNA
